Paqr9, progestin and adipoQ receptor family member IX (Macaca mulatta)
============================================================

Lipid-related gene in the LIPID MAPS Proteome Database (LMP013395). Gene ID 315904. UniProt F1LWK5.

Alternate names: progestin and adipoQ receptor family member 9;
Map Location: 8q31